TXLNA
Organism: Homo sapiens
Protein name: Alpha-taxilin

Receptors in cell-cell communication lists:
1. STX1A (Syntaxin-1A): listed by Cellinker (via LIANA), ICELLNET (via LIANA), ICELLNET v2, LIANA consensus; Cytokine; PMID 12558796
2. STX3 (Syntaxin-3): listed by Cellinker (via LIANA), ICELLNET (via LIANA), ICELLNET v2, LIANA consensus; Cytokine; PMID 12558796
3. STX4 (Syntaxin-4): listed by Cellinker (via LIANA), ICELLNET (via LIANA), ICELLNET v2, LIANA consensus; Cytokine; PMID 12558796
4. NTRK1 (High affinity nerve growth factor receptor): listed by NicheNet v1; predicted